POLYVINYL-ALCOHOL (cpd27805) in ModelSEED biochemistry

formula C5H10O2R2, charge 0; SMILES *CC(O)CC(O)C*

Synonyms: alcotex 17F-H; ethenol; hydroxyethylene; polyvinyl alcohol(n)

MetaCyc POLYVINYL-ALCOHOL

Consumed in:
- O2 + POLYVINYL-ALCOHOL <=> H2O2 + 2 H+ + Oxidized-Polyvinyl-Alcohol (rxn20605, EC 1.1.3.30)
- Cytochromes-C-Oxidized + POLYVINYL-ALCOHOL <=> 4 H+ + Cytochromes-C-Reduced + Oxidized-Polyvinyl-Alcohol (rxn21628, EC 1.1.2.6)
- 2 Cytochromes-C-Oxidized + POLYVINYL-ALCOHOL <=> 4 H+ + 2 Cytochromes-C-Reduced + Oxidized-Polyvinyl-Alcohol (rxn43655, EC 1.1.2.6)
- 2 O2 + POLYVINYL-ALCOHOL <=> 2 H2O2 + Oxidized-Polyvinyl-Alcohol (rxn45967, EC 1.1.3.30)